Protein complexes predicted from mass spectrometry experiments, hu.MAP 3.0, confidence level 1 of 6 (1 is the highest)
Organism: Homo sapiens

Complex 03640.1: FLRT3, FLRT1
Complex 03641.1: C9orf40, DNAJB8
Complex 03642.1: FAM221B, SMG6
Complex 03643.1: NAA10, IRF5
Complex 03644.1: TCHH, NSMAF, TBC1D14
Complex 03645.1: TBR1, UPP1
Complex 03646.1: GALR3, P23610, RASA2
Complex 03647.1: NUP42, NUP62, NUP98, RAE1, GLE1, NXT1
Complex 03648.1: IL23R, Q6ZMK1
Complex 03649.1: STK10, C8orf76
Complex 03650.1: MARCKSL1, TENT2, TENT5B, BCCIP
Complex 03651.1: KHNYN, TKT
Complex 03652.1: NHERF1, TSFM
Complex 03653.1: SOCS7, XIRP1
Complex 03654.1: STARD3, TMEM177, COA6, SLC18B1, ABHD17C, NIPA1, ADCK1, SLC60A1, CYSTM1, DOP1B
Complex 03655.1: LPIN2, LPIN3
Complex 03656.1: SNX17, RHEX, SEZ6L
Complex 03657.1: RGS3, EFNB3
Complex 03658.1: ESCO2, ZNF677
Complex 03659.1: PSG1, CELSR3
Complex 03660.1: ECI2, ECH1, NEURL4, FBXL5, ANKRD26
Complex 03661.1: CDH8, CDH11
Complex 03662.1: CHSY3, CHSY1
Complex 03663.1: UQCC6, GCNT2, GHITM, SLC52A2
Complex 03664.1: TRIM3, TRIM2
Complex 03665.1: CYP4F3, TM4SF20
Complex 03666.1: PTPRS, NTRK3
Complex 03667.1: ACSM3, SPSB2, TLR10
Complex 03668.1: ICA1, NELFA
Complex 03669.1: SLC29A2, RXFP1
Complex 03670.1: HMGN2, GBE1
Complex 03671.1: PLAC9, EMILIN2
Complex 03672.1: KTI12, GPR35
Complex 03673.1: TOP3B, TDRD3
Complex 03674.1: NUMA1, DACH1
Complex 03675.1: STMN1, STMN2, STMN3
Complex 03676.1: TM4SF5, ATL1, CYSTM1
Complex 03677.1: DTYMK, CCDC127
Complex 03678.1: GIP, TMEM130
Complex 03679.1: TBC1D3G, DROSHA
